Reaction: UDPglucuronate + 11alpha-Hydroxyprogesterone <-> UDP + 11alpha-Hydroxyprogesterone glucuronide (SABIO-RK)

Homo sapiens: glucuronosyltransferase (EC 2.4.1.17).
  - UDPglucuronate + 11alpha-Hydroxyprogesterone => UDP + 11alpha-Hydroxyprogesterone glucuronide; rate law Biphasic; pH 7.4, 37 °C; Km(11alpha-Hydroxyprogesterone) 0.000125 ± 0.000172 M, concentration(UDPglucuronate) 0.005 M, concentration(unknown compound) 0.05 mg/ml, concentration(11alpha-Hydroxyprogesterone) 1e-06 to 0.0001 M, Km(11alpha-Hydroxyprogesterone) 3.8e-06 ± 1.8e-06 M, Vmax 1.07e-08 ± 4.633e-09 mol s^-1 g^-1, Vmax 2.155e-08 ± 1.288e-08 mol s^-1 g^-1
  - 11alpha-Hydroxyprogesterone + UDPglucuronate => UDP + 11alpha-Hydroxyprogesterone glucuronide; rate law Michaelis-Menten; recombinant; pH 7.4, 37 °C; concentration(11alpha-Hydroxyprogesterone) 5e-06 to 0.0002 M, concentration(UDPglucuronate) 0.005 M, Km(11alpha-Hydroxyprogesterone) 9.3e-05 ± 3.8e-06 M, Vmax 3.042e-08 ± 6.333e-10 mol s^-1 g^-1, concentration(unknown compound) 0.2 mg/ml
  - 11alpha-Hydroxyprogesterone + UDPglucuronate => 11alpha-Hydroxyprogesterone glucuronide + UDP; rate law Michaelis-Menten; recombinant; pH 7.4, 37 °C; concentration(UDPglucuronate) 0.005 M, Vmax 6.5e-09 ± 5e-11 mol s^-1 g^-1, concentration(11alpha-Hydroxyprogesterone) 1e-06 to 5e-05 M, concentration(unknown compound) 0.5 mg/ml, Km(11alpha-Hydroxyprogesterone) 6.9e-06 ± 2e-07 M
  - 11alpha-Hydroxyprogesterone + UDPglucuronate => UDP + 11alpha-Hydroxyprogesterone glucuronide; rate law Michaelis-Menten; pH 7.4, 37 °C; concentration(UDPglucuronate) 0.005 M, Vmax 2.703e-08 ± 3.667e-10 mol s^-1 g^-1, concentration(11alpha-Hydroxyprogesterone) 1e-06 to 0.0001 M, concentration(unknown compound) 0.05 mg/ml, Km(11alpha-Hydroxyprogesterone) 1.1e-05 ± 4e-07 M